Caption: Remodeling the Tumor Immune Microenvironment: Synergistic Induction of Pyroptosis to Convert Immunologically “Cold” Tumors into “Hot” and Sensitize to Immunotherapy. Schematic representation of therapeutic strategies that promote the transition from an immunologically “cold” to a “hot” tumor microenvironment by inducing immunogenic cell death, with a focus on pyroptosis. Top Panel: “Cold” vs. “Hot” Tumor Microenvironment (TME). Left (“Cold” TME): Minimal T-cell infiltration, dominance of immunosuppressive cells (TAMs, MDSCs, Tregs), and inhibitory cytokines (TGF-β, IL-10). Low PD-L1, impaired antigen presentation, and stromal fibrosis lead to resistance to immune checkpoint inhibitors (ICIs). Right (“Hot” TME): Dense CD8⁺ and CD4⁺ T-cell infiltration, fewer immunosuppressive cells, and high pro-inflammatory cytokines (IL-1β, IL-18, IFN-γ). Upregulated PD-L1, restored antigen presentation, and matrix remodeling enhance immune cell entry and sensitivity to ICIs. Bottom Panel: Therapeutic Drivers of the “Cold” to “Hot” Transition. Multiple strategies synergize to reprogram the TME: ·Chemotherapy and epigenetic therapies induce immunogenic cell death, release tumor antigens, and reverse silencing of immune genes. ·NP-delivered GSDMs (e.g., GSDM vectors or activators) trigger tumor pyroptosis, releasing DAMPs and IL-1β/IL-18 to activate dendritic and T cells. ·Small-molecule inhibitors block immunosuppressive pathways (VEGF, IDO, TGF-β), reducing inhibitory cell activity. ·CAR-T/CAR-NK cells lyse tumors via perforin/granzymes, cleaving GSDMB/E to induce pyroptosis and boost immunity. Conclusion: These approaches—especially pyroptosis induction—convert immunosuppressive “cold” tumors into inflamed “hot” TMEs, overcoming resistance and enhancing ICI efficacy
Paper: The molecular mechanisms of pyroptosis and its implications in tumor immunotherapy. Guangrui Chen, et al. Mol Cancer. 2026;25(NA). PMC12973759, F2
Pathway figure: Remodeling the Tumor Immune Microenvironment: Synergistic Induction of Pyroptosis to Convert Immunologically “Cold” Tumors into “Hot” and Sensitize to Immunotherapy
